EC 3.4.14.5: dipeptidyl-peptidase IV (BRENDA) (part 24 of 33)
Reaction: release of an N-terminal dipeptide, Xaa-Yaa-/-Zaa-, from a polypeptide, preferentially when Yaa is Pro, provided Zaa is neither Pro nor hydroxyproline
Inhibitors (-) in Rattus norvegicus: (1R,2S)-1-[3-[2-chloro-4-(methylsulfonyl)phenyl]-1,2,4-oxadiazol-5-yl]-3-cyclopentylidene-1-cyclopropyl-3-fluoropropan-2-aminium [Edmondson 2008]; (1S,2R)-1-[3-[2-chloro-4-(methylsulfonyl)phenyl]-1,2,4-oxadiazol-5-yl]-3-cyclopentylidene-1-cyclopropyl-3-fluoropropan-2-aminium [Edmondson 2008]; (1S,2S)-1-[3-[2-chloro-4-(methylsulfonyl)phenyl]-1,2,4-oxadiazol-5-yl]-1-cyclopropyl-3-[(3S)-3-fluoropyrrolidin-1-yl]-3-oxopropan-2-aminium [Edmondson 2008]; (2R,3S)-3-[3-[2-chloro-4-(methylsulfonyl)phenyl]-1,2,4-oxadiazol-5-yl]-1-cyclopentylidene-1-fluoro-5-hydroxypentan-2-aminium [Edmondson 2008]; (2S)-3-[3-[2-chloro-4-(methylsulfonyl)phenyl]-1,2,4-oxadiazol-5-yl]-1-cyclopentylidene-1-fluoropropan-2-aminium [Edmondson 2008]; (2S,3R)-1-cyclopentylidene-1-fluoro-3-(3-[4-[(trifluoromethyl)sulfonyl]phenyl]-1,2,4-oxadiazol-5-yl)butan-2-aminium [Edmondson 2008]; (2S,3R)-1-cyclopentylidene-1-fluoro-3-[3-[4-(methylsulfonyl)phenyl]-1,2,4-oxadiazol-5-yl]butan-2-aminium [Edmondson 2008]; (2S,3R)-1-cyclopentylidene-3-[3-(2,4-dichlorophenyl)-1,2,4-oxadiazol-5-yl]-1-fluorobutan-2-aminium [Edmondson 2008]; (2S,3R)-3-(3-[2-chloro-4-[(methylsulfonyl)amino]phenyl]-1,2,4-oxadiazol-5-yl)-1-cyclopentylidene-1-fluorobutan-2-aminium [Edmondson 2008]; (2S,3R)-3-[3-(4-bromo-2-chlorophenyl)-1,2,4-oxadiazol-5-yl]-1-cyclopentylidene-1-fluorobutan-2-aminium [Edmondson 2008]; (2S,3R)-3-[3-[2-chloro-4-(ethylsulfonyl)phenyl]-1,2,4-oxadiazol-5-yl]-1-cyclopentylidene-1-fluorobutan-2-aminium [Edmondson 2008]; (2S,3R)-3-[3-[2-chloro-4-(methylsulfonyl)phenyl]-1,2,4-oxadiazol-5-yl]-1-cyclopentylidene-1-fluoro-5-hydroxypentan-2-aminium [Edmondson 2008]; (2S,3R)-3-[3-[2-chloro-4-(methylsulfonyl)phenyl]-1,2,4-oxadiazol-5-yl]-1-cyclopentylidene-1-fluorobutan-2-aminium [Edmondson 2008]; (2S,3R)-3-[3-[2-chloro-4-(trifluoromethyl)phenyl]-1,2,4-oxadiazol-5-yl]-1-cyclopentylidene-1-fluorobutan-2-aminium [Edmondson 2008]; (2S,3S)-3-[3-(2,4-dichlorophenyl)-1,2,4-oxadiazol-5-yl]-1-oxo-1-pyrrolidin-1-ylbutan-2-aminium [Edmondson 2008]; (2S,3S)-3-[3-[2-chloro-4-(methylsulfonyl)phenyl]-1,2,4-oxadiazol-5-yl]-1-oxo-1-pyrrolidin-1-ylbutan-2-aminium [Edmondson 2008]; (2S,3S)-3-[3-[2-chloro-4-(methylsulfonyl)phenyl]-1,2,4-oxadiazol-5-yl]-1-[(3S)-3-fluoropyrrolidin-1-yl]-1-oxobutan-2-aminium [Edmondson 2008]; (2S,3S)-3-[3-[2-chloro-4-(methylsulfonyl)phenyl]-1,2,4-oxadiazol-5-yl]-1-[(3S)-3-fluoropyrrolidin-1-yl]-5-hydroxy-1-oxopentan-2-aminium [Edmondson 2008]; (2S,3S)-3-[3-[4-(methylsulfonyl)phenyl]-1,2,4-oxadiazol-5-yl]-1-oxo-1-pyrrolidin-1-ylbutan-2-aminium [Edmondson 2008]
Inhibitors (-) in Rattus norvegicus: (2S,3S)-4-cyclopropyl-3-[3-[2-fluoro-4-(methylsulfonyl)phenyl]-1,2,4-oxadiazol-5-yl]-1-[(3S)-3-fluoropyrrolidin-1-yl]-1-oxobutan-2-aminium [Edmondson 2008]; 3-N-[(2S,3S)-2-amino-3-methylpentanoyl]-1,3-thiazolidine (in genetically susceptible animals, inhibition of DPP IV increases arterial blood pressure via Y1 receptors when elevated blood pressure is reduced with antihypertensive drugs provided that the sympathetic nervous system is functional) [Jackson 2008]; vildagliptin (liraglutide, a long-acting glucagon-like peptide-1 analog, reduces body weight and food intake in obese candy-fed rats, whereas a dipeptidyl peptidase-IV inhibitor, vildagliptin, does not) [Raun 2007]; in male Zucker diabetic rats, DPP-4 inhibition shows a delay in onset of diabetes and improved glucose tolerance and insulin secretion [McKennon 2007]; isoleucine thiazolidide (i.e. P32/98. Enhancement of incretin with the DPP-4 inhibitor P32/98 has therapeutic effects in hyperinsulinaemia, hyperglycaemia and impaired glucose toleranceIGT in Zucker rats with incipient impaired glucose tolerance and manifest impaired glucose tolerance. Apparently, administration of P32/98 in Zucker rats with incipient impaired glucose tolerance results in more efficient beta-cell function, which is associated with less need for insulin to cope with deterioration of glucose tolerance. P32/98 has a strong effect on dyslipidaemia in manifest impaired glucose tolerance. P32/98 has no side effect on intestinal growth. Daily intake of P32/98 is a promising strategy for treatment of glucose intolerance and has the potential to prevent type 2 diabetes) [Augstein 2008]; sitagliptin (the systemic clearance of sitagliptin in rats is driven primarily by renal elimination of intact parent drug, with contribution from biliary excretion and metabolism (minor). Active transport mechanisms are probably involved in the renal elimination of sitagliptin) [Beconi 2007]; (2-(4-((2-(2S,5R)-2-cyano-5-ethynyl-1-pyrrolidinyl)-2-oxoethyl)amino)-4-methyl-1-piperidinyl)-4-pyridinecarboxylic acid (i. e. ABT-279, a very potent, selective, effective, and well-tolerated inhibitor useful for the treatment of diabetes) [Madar 2006]; 2-([2-[(3R)-3-aminopiperidin-1-yl]-4-oxoquinazolin-3(4H)-yl]methyl)benzonitrile [Feng 2007]; 2-([2-[(3R)-3-aminopiperidin-1-yl]-5-fluoro-4-oxoquinazolin-3(4H)-yl]methyl)benzonitrile [Feng 2007]; 2-([2-[(3R)-3-aminopiperidin-1-yl]-6,7-dimethoxy-4-oxoquinazolin-3(4H)-yl]methyl)benzonitrile [Feng 2007]
Inhibitors (-) in Rattus norvegicus: 2-([2-[(3R)-3-aminopiperidin-1-yl]-6,8-dichloro-4-oxoquinazolin-3(4H)-yl]methyl)benzonitrile [Feng 2007]; 2-([2-[(3R)-3-aminopiperidin-1-yl]-6-bromo-4-oxoquinazolin-3(4H)-yl]methyl)benzonitrile [Feng 2007]; 2-([2-[(3R)-3-aminopiperidin-1-yl]-6-chloro-4-oxoquinazolin-3(4H)-yl]methyl)benzonitrile [Feng 2007]; 2-([2-[(3R)-3-aminopiperidin-1-yl]-6-fluoro-4-oxoquinazolin-3(4H)-yl]methyl)benzonitrile [Feng 2007]; 2-([2-[(3R)-3-aminopiperidin-1-yl]-6-methoxy-4-oxoquinazolin-3(4H)-yl]methyl)benzonitrile [Feng 2007]; 2-([2-[(3R)-3-aminopiperidin-1-yl]-7-chloro-4-oxoquinazolin-3(4H)-yl]methyl)benzonitrile [Feng 2007]; 2-([2-[(3R)-3-aminopiperidin-1-yl]-7-fluoro-6-methoxy-4-oxoquinazolin-3(4H)-yl]methyl)benzonitrile [Feng 2007]; 2-([2-[(3R)-3-aminopiperidin-1-yl]-8-chloro-4-oxoquinazolin-3(4H)-yl]methyl)benzonitrile [Feng 2007]; 2-([2-[(3R)-3-aminopiperidin-1-yl]-8-methoxy-4-oxoquinazolin-3(4H)-yl]methyl)benzonitrile [Feng 2007]; 2-([2-[(3S)-3-aminopiperidin-1-yl]-6-fluoro-7-morpholin-4-yl-4-oxoquinazolin-3(4H)-yl]methyl)benzonitrile [Feng 2007]; alogliptin (potent, selective, bioavailable, and efficacious inhibitor of dipeptidyl peptidase IV) [Feng 2007]; 8-[(3R)-3-aminopiperidin-1-yl]-7-but-2-yn-1-yl-3-methyl-1-[(4-methylquinazolin-2-yl)methyl]-3,7-dihydro-1H-purine-2,6-dione (inhibition of plasma DPP-4 activity after oral administration) [Eckhardt 2007]; (2R)-4-oxo-4-[(8R)-3-(trifluoromethyl)-8-[2-(trifluoromethyl)benzyl]-5,6-dihydro[1,2,4]triazolo[4,3-a]pyrazin-7(8H)-yl]-1-(2,4,5-trifluorophenyl)butan-2-amine [Kim 2008a]; (2R)-4-oxo-4-[(8R)-8-(2,2,2-trifluoroethyl)-3-(trifluoromethyl)-5,6-dihydro[1,2,4]triazolo[4,3-a]pyrazin-7(8H)-yl]-1-(2,4,5-trifluorophenyl)butan-2-amine [Kim 2008a]; (2R)-4-oxo-4-[(8R)-8-(pyridin-2-ylmethyl)-3-(trifluoromethyl)-5,6-dihydro[1,2,4]triazolo[4,3-a]pyrazin-7(8H)-yl]-1-(2,4,5-trifluorophenyl)butan-2-amine [Kim 2008a]; (2R)-4-oxo-4-[(8R)-8-prop-2-en-1-yl-3-(trifluoromethyl)-5,6-dihydro[1,2,4]triazolo[4,3-a]pyrazin-7(8H)-yl]-1-(2,4,5-trifluorophenyl)butan-2-amine [Kim 2008a]; (2R)-4-oxo-4-[(8S)-3-(trifluoromethyl)-8-[2-(trifluoromethyl)benzyl]-5,6-dihydro[1,2,4]triazolo[4,3-a]pyrazin-7(8H)-yl]-1-(2,4,5-trifluorophenyl)butan-2-amine [Kim 2008a]; (2R)-4-oxo-4-[(8S)-8-(2,2,2-trifluoroethyl)-3-(trifluoromethyl)-5,6-dihydro[1,2,4]triazolo[4,3-a]pyrazin-7(8H)-yl]-1-(2,4,5-trifluorophenyl)butan-2-amine [Kim 2008a]; (2R)-4-oxo-4-[(8S)-8-(pyridin-2-ylmethyl)-3-(trifluoromethyl)-5,6-dihydro[1,2,4]triazolo[4,3-a]pyrazin-7(8H)-yl]-1-(2,4,5-trifluorophenyl)butan-2-amine [Kim 2008a]
Inhibitors (-) in Rattus norvegicus: (2R)-4-oxo-4-[(8S)-8-prop-2-en-1-yl-3-(trifluoromethyl)-5,6-dihydro[1,2,4]triazolo[4,3-a]pyrazin-7(8H)-yl]-1-(2,4,5-trifluorophenyl)butan-2-amine [Kim 2008a]; (2R)-4-oxo-4-[3-(trifluoromethyl)-5,6-dihydro[1,2,4]triazolo[4,3-a]pyrazin-7(8H)-yl]-1-(2,4,5-trifluorophenyl)butan-2-amine [Kim 2008a]; (2R)-4-[(5R)-5-methyl-3-(trifluoromethyl)-5,6-dihydro[1,2,4]triazolo[4,3-a]pyrazin-7(8H)-yl]-4-oxo-1-(2,4,5-trifluorophenyl)butan-2-amine [Kim 2008a]; (2R)-4-[(5S)-5-methyl-3-(trifluoromethyl)-5,6-dihydro[1,2,4]triazolo[4,3-a]pyrazin-7(8H)-yl]-4-oxo-1-(2,4,5-trifluorophenyl)butan-2-amine [Kim 2008a]; (2R)-4-[(6R)-6-methyl-3-(trifluoromethyl)-5,6-dihydro[1,2,4]triazolo[4,3-a]pyrazin-7(8H)-yl]-4-oxo-1-(2,4,5-trifluorophenyl)butan-2-amine [Kim 2008a]; (2R)-4-[(6S)-6-methyl-3-(trifluoromethyl)-5,6-dihydro[1,2,4]triazolo[4,3-a]pyrazin-7(8H)-yl]-4-oxo-1-(2,4,5-trifluorophenyl)butan-2-amine [Kim 2008a]; (2R)-4-[(8R)-8-(2-fluorobenzyl)-3-(trifluoromethyl)-5,6-dihydro[1,2,4]triazolo[4,3-a]pyrazin-7(8H)-yl]-4-oxo-1-(2,4,5-trifluorophenyl)butan-2-amine [Kim 2008a]; (2R)-4-[(8R)-8-(4-fluorobenzyl)-3-(trifluoromethyl)-5,6-dihydro[1,2,4]triazolo[4,3-a]pyrazin-7(8H)-yl]-4-oxo-1-(2,4,5-trifluorophenyl)butan-2-amine [Kim 2008a]; (2R)-4-[(8R)-8-(4-methoxybenzyl)-3-(trifluoromethyl)-5,6-dihydro[1,2,4]triazolo[4,3-a]pyrazin-7(8H)-yl]-4-oxo-1-(2,4,5-trifluorophenyl)butan-2-amine [Kim 2008a]; (2R)-4-[(8R)-8-benzyl-3-(trifluoromethyl)-5,6-dihydro[1,2,4]triazolo[4,3-a]pyrazin-7(8H)-yl]-4-oxo-1-(2,4,5-trifluorophenyl)butan-2-amine [Kim 2008a]; (2R)-4-[(8R)-8-ethyl-3-(trifluoromethyl)-5,6-dihydro[1,2,4]triazolo[4,3-a]pyrazin-7(8H)-yl]-4-oxo-1-(2,4,5-trifluorophenyl)butan-2-amine [Kim 2008a]; (2R)-4-[(8R)-8-methyl-3-(trifluoromethyl)-5,6-dihydro[1,2,4]triazolo[4,3-a]pyrazin-7(8H)-yl]-4-oxo-1-(2,4,5-trifluorophenyl)butan-2-amine [Kim 2008a]; (2R)-4-[(8R)-8-[3,5-bis(trifluoromethyl)benzyl]-3-(trifluoromethyl)-5,6-dihydro[1,2,4]triazolo[4,3-a]pyrazin-7(8H)-yl]-4-oxo-1-(2,4,5-trifluorophenyl)butan-2-amine [Kim 2008a]; (2R)-4-[(8S)-8-(2-fluorobenzyl)-3-(trifluoromethyl)-5,6-dihydro[1,2,4]triazolo[4,3-a]pyrazin-7(8H)-yl]-4-oxo-1-(2,4,5-trifluorophenyl)butan-2-amine [Kim 2008a]; (2R)-4-[(8S)-8-(4-fluorobenzyl)-3-(trifluoromethyl)-5,6-dihydro[1,2,4]triazolo[4,3-a]pyrazin-7(8H)-yl]-4-oxo-1-(2,4,5-trifluorophenyl)butan-2-amine [Kim 2008a]; (2R)-4-[(8S)-8-(4-methoxybenzyl)-3-(trifluoromethyl)-5,6-dihydro[1,2,4]triazolo[4,3-a]pyrazin-7(8H)-yl]-4-oxo-1-(2,4,5-trifluorophenyl)butan-2-amine [Kim 2008a]
Inhibitors (-) in Rattus norvegicus: (2R)-4-[(8S)-8-benzyl-3-(trifluoromethyl)-5,6-dihydro[1,2,4]triazolo[4,3-a]pyrazin-7(8H)-yl]-4-oxo-1-(2,4,5-trifluorophenyl)butan-2-amine [Kim 2008a]; (2R)-4-[(8S)-8-ethyl-3-(trifluoromethyl)-5,6-dihydro[1,2,4]triazolo[4,3-a]pyrazin-7(8H)-yl]-4-oxo-1-(2,4,5-trifluorophenyl)butan-2-amine [Kim 2008a]; (2R)-4-[(8S)-8-methyl-3-(trifluoromethyl)-5,6-dihydro[1,2,4]triazolo[4,3-a]pyrazin-7(8H)-yl]-4-oxo-1-(2,4,5-trifluorophenyl)butan-2-amine [Kim 2008a]; (2R)-4-[(8S)-8-[3,5-bis(trifluoromethyl)benzyl]-3-(trifluoromethyl)-5,6-dihydro[1,2,4]triazolo[4,3-a]pyrazin-7(8H)-yl]-4-oxo-1-(2,4,5-trifluorophenyl)butan-2-amine [Kim 2008a]; (2R)-4-[5,5-dimethyl-3-(trifluoromethyl)-5,6-dihydro[1,2,4]triazolo[4,3-a]pyrazin-7(8H)-yl]-4-oxo-1-(2,4,5-trifluorophenyl)butan-2-amine [Kim 2008a]; (2R)-4-[8,8-dimethyl-3-(trifluoromethyl)-5,6-dihydro[1,2,4]triazolo[4,3-a]pyrazin-7(8H)-yl]-4-oxo-1-(2,4,5-trifluorophenyl)butan-2-amine [Kim 2008a]; (R)-3-amino-1-((R)-8-((S)-(4-fluorophenyl)(hydroxy)methyl)-3-(trifluoromethyl)-5,6-dihydro-[1,2,4]triazolo[4,3-a]pyrazin-7(8H)-yl)-4-(2,4,5-trifluorophenyl)butan-1-one [Kim 2008a]; (R)-3-amino-1-((S)-8-((S)-(4-fluorophenyl)(hydroxy)methyl)-3-(trifluoromethyl)-5,6-dihydro-[1,2,4]triazolo[4,3-a]pyrazin-7(8H)-yl)-4-(2,4,5-trifluorophenyl)butan-1-one [Kim 2008a]; 2-[(8R)-7-[(3R)-3-amino-4-(2,4,5-trifluorophenyl)butanoyl]-3-(trifluoromethyl)-5,6,7,8-tetrahydro[1,2,4]triazolo[4,3-a]pyrazin-8-yl]-N,N-dimethylacetamide [Kim 2008a]; 2-[(8S)-7-[(3R)-3-amino-4-(2,4,5-trifluorophenyl)butanoyl]-3-(trifluoromethyl)-5,6,7,8-tetrahydro[1,2,4]triazolo[4,3-a]pyrazin-8-yl]-N,N-dimethylacetamide [Kim 2008a]; 3-but-2-ynyl-5-methyl-2-piperazin-1-yl-3,5-dihydro-4H-imidazo[4,5-d]pyridazin-4-one tosylate (i.e. E3024, selective, and competitive) [Yamazaki 2007]; ASP-8497 ((2S,4S)-4-fluoro-1-([[4-methyl-1-(methylsulfonyl)piperidin-4-yl]amino]acetyl)pyrrolidine-2-carbonitrile monofumarate, selective and competitive inhibitor of DPP-IV, ASP8497 is a DPP-IV inhibitor with long-acting antidiabetic effect that might be a potential agent for type 2 diabetes) [Matsuyama-Yokono 2008]; saxagliptin [Matsuyama-Yokono 2008, Thomas 2008, Nordhoff 2009a]; vildagliptin [Matsuyama-Yokono 2008, Tsai 2009a, Thomas 2008, Nordhoff 2009a]; 1-[[(3-hydroxy-1-adamantyl)amino]acetyl]-2-cyano-(S)-pyrrolidine (vildagliptin, reversible inhibitor, vildagliptin inhibits DPP4 activity by about 50% at a dosage of 0.3 mg/kg body weight) [Jost 2009]; bis(4-acetamidophenyl) 1-(S)-prolylpyrrolidine-2(R,S)-phosphonate (AB-192, irreversible inhibitor, AB-192 sufficiently inhibits DPP4 only in the higher dosage range of more than 1mg/kg body weight) [Jost 2009]
Inhibitors (-) in Rattus norvegicus: BI 1356 (proposed trade name ONDERO, highly potent and selective DPP-4 inhibitor) [Eckhardt 2008]; (2S)-1-(5-morpholin-4-yl-5-oxo-L-norvalyl)pyrrolidine-2-carbonitrile [Tsai 2009a]; (2S)-1-(5-oxo-5-piperidin-1-yl-L-norvalyl)pyrrolidine-2-carbonitrile [Tsai 2009a]; (2S)-1-(5-oxo-5-pyrrolidin-1-yl-L-norvalyl)pyrrolidine-2-carbonitrile [Tsai 2009a]; (2S)-1-[(2S)-2-amino-4-(1,3-dihydro-2H-isoindol-2-yl)-4-oxobutanoyl]pyrrolidine-2-carbonitrile [Tsai 2009a]; (2S)-1-[(2S)-2-amino-6-(1,3-dihydro-2H-isoindol-2-yl)-6-oxohexanoyl]pyrrolidine-2-carbonitrile [Tsai 2009a]; (2S)-1-[(2S,3R)-2-amino-3-ethyl-5-oxo-5-[3-(trifluoromethyl)-5,6-dihydro[1,2,4]triazolo[4,3-a]pyrazin-7(8H)-yl]pentanoyl]pyrrolidine-2-carbonitrile [Tsai 2009a]; (2S)-1-[3-methyl-5-oxo-5-[2-(trifluoromethyl)-5,6-dihydro[1,2,4]triazolo[1,5-a]pyrazin-7(8H)-yl]-L-alloisoleucyl]pyrrolidine-2-carbonitrile [Tsai 2009a]; (2S)-1-[3-methyl-5-oxo-5-[3-(trifluoromethyl)-5,6-dihydro[1,2,4]triazolo[4,3-a]pyrazin-7(8H)-yl]-L-alloisoleucyl]pyrrolidine-2-carbonitrile [Tsai 2009a]; (2S)-1-[3-methyl-5-[(2R)-2-methylpyrrolidin-1-yl]-5-oxo-L-alloisoleucyl]pyrrolidine-2-carbonitrile [Tsai 2009a]; (2S)-1-[5-(1,3-dihydro-2H-isoindol-2-yl)-3-methyl-5-oxo-L-alloisoleucyl]pyrrolidine-2-carbonitrile [Tsai 2009a]; (2S)-1-[5-(1,3-dihydro-2H-isoindol-2-yl)-5-oxo-L-norvalyl]pyrrolidine-2-carbonitrile [Tsai 2009a]; (2S)-1-[5-(3,4-dihydroisoquinolin-2(1H)-yl)-3-methyl-5-oxo-L-alloisoleucyl]pyrrolidine-2-carbonitrile [Tsai 2009a]; (2S)-1-[5-(3,4-dihydroisoquinolin-2(1H)-yl)-5-oxo-L-norvalyl]pyrrolidine-2-carbonitrile [Tsai 2009a]; (2S)-1-[5-(4,7-dihydrothieno[2,3-c]pyridin-6(5H)-yl)-3-methyl-5-oxo-L-alloisoleucyl]pyrrolidine-2-carbonitrile [Tsai 2009a]; (2S)-1-[5-(4,7-dihydrothieno[2,3-c]pyridin-6(5H)-yl)-5-oxo-L-norvalyl]pyrrolidine-2-carbonitrile [Tsai 2009a]; (2S)-1-[5-(5,6-dihydro[1,2,4]triazolo[4,3-a]pyrazin-7(8H)-yl)-5-oxo-L-norvalyl]pyrrolidine-2-carbonitrile [Tsai 2009a]; (2S)-1-[5-oxo-5-(1,3-thiazolidin-3-yl)-L-norvalyl]pyrrolidine-2-carbonitrile [Tsai 2009a]; (2S)-1-[5-oxo-5-(4-pyridin-4-ylpiperazin-1-yl)-L-norvalyl]pyrrolidine-2-carbonitrile [Tsai 2009a]; (2S)-1-[5-oxo-5-[2-(trifluoromethyl)-5,6-dihydroimidazo[1,2-a]pyrazin-7(8H)-yl]-L-norvalyl]pyrrolidine-2-carbonitrile [Tsai 2009a]; (2S)-1-[5-oxo-5-[2-(trifluoromethyl)-5,6-dihydro[1,2,4]triazolo[1,5-a]pyrazin-7(8H)-yl]-L-norvalyl]pyrrolidine-2-carbonitrile [Tsai 2009a]; (2S)-1-[5-oxo-5-[3-(trifluoromethyl)-5,6-dihydro[1,2,4]triazolo[4,3-a]pyrazin-7(8H)-yl]-L-alloisoleucyl]pyrrolidine-2-carbonitrile [Tsai 2009a]
Inhibitors (-) in Rattus norvegicus: (2S)-1-[5-oxo-5-[3-(trifluoromethyl)-5,6-dihydro[1,2,4]triazolo[4,3-a]pyrazin-7(8H)-yl]-L-norvalyl]pyrrolidine-2-carbonitrile [Tsai 2009a]; (2S)-1-[5-oxo-5-[4-(trifluoroacetyl)piperazin-1-yl]-L-norvalyl]pyrrolidine-2-carbonitrile [Tsai 2009a]; (2S)-1-[5-[(2R)-2-(methoxyamino)pyrrolidin-1-yl]-3-methyl-5-oxo-L-alloisoleucyl]pyrrolidine-2-carbonitrile [Tsai 2009a]; (2S)-1-[5-[(2R)-2-(methoxymethyl)pyrrolidin-1-yl]-5-oxo-L-norvalyl]pyrrolidine-2-carbonitrile [Tsai 2009a]; (2S)-1-[5-[(2S)-2-(methoxymethyl)pyrrolidin-1-yl]-5-oxo-L-norvalyl]pyrrolidine-2-carbonitrile [Tsai 2009a]; (2S)-1-[5-[2-(4-fluorophenyl)-4,5,6,7-tetrahydro-1,3-benzothiazol-6-yl]-5-oxo-L-norvalyl]pyrrolidine-2-carbonitrile [Tsai 2009a]; (2S)-1-[5-[6,7-dimethoxy-1-(1-methylethyl)-3,4-dihydroisoquinolin-2(1H)-yl]-5-oxo-L-norvalyl]pyrrolidine-2-carbonitrile [Tsai 2009a]; (2S)-5-(1,3-dihydro-2H-isoindol-2-yl)-1,5-dioxo-1-(1,3-thiazolidin-3-yl)pentan-2-amine [Tsai 2009a]; (4S)-4-amino-5-[(2S)-2-cyanopyrrolidin-1-yl]-5-oxo-N-phenylpentanamide [Tsai 2009a]; (4S)-4-amino-5-[(2S)-2-cyanopyrrolidin-1-yl]-N-cyclopentyl-5-oxopentanamide [Tsai 2009a]; ethyl 4-[(4S)-4-amino-5-[(2S)-2-cyanopyrrolidin-1-yl]-5-oxopentanoyl]piperazine-1-carboxylate [Tsai 2009a]; 3-([2-[(2S)-2-cyano-4,4-difluoropyrrolidin-1-yl]-2-oxoethyl]amino)-3-methyl-N-[(1S,2R)-2-(3-chlorophenyl)cyclopropyl]butanamide [Tsai 2009b]; 3-([2-[(2S)-2-cyanopyrrolidin-1-yl]-2-oxoethyl]amino)-3-methyl-N-[(1R,2S)-2-(3-chlorophenyl)cyclopropyl]butanamide [Tsai 2009b]; 3-([2-[(2S)-2-cyanopyrrolidin-1-yl]-2-oxoethyl]amino)-3-methyl-N-[(1S,2R)-2-(3-chlorophenyl)cyclopropyl]butanamide [Tsai 2009b]; 3-([2-[(2S)-2-cyanopyrrolidin-1-yl]-2-oxoethyl]amino)-3-methyl-N-[2-[3-(trifluoromethyl)phenyl]cyclopropyl]butanamide [Tsai 2009b]; 3-([2-[(2S)-2-cyanopyrrolidin-1-yl]-2-oxoethyl]amino)-3-methyl-N-[2-[4-(trifluoromethyl)phenyl]cyclopropyl]butanamide [Tsai 2009b]; 3-([2-[(2S)-2-cyanopyrrolidin-1-yl]-2-oxoethyl]amino)-3-methyl-N-[trans-2-(2,4-di-fluorophenyl)cyclopropyl]butanamide [Tsai 2009b]; 3-([2-[(2S)-2-cyanopyrrolidin-1-yl]-2-oxoethyl]amino)-3-methyl-N-[trans-2-(3,4-di-chlorophenyl)cyclopropyl]butanamide [Tsai 2009b]; 3-([2-[(2S)-2-cyanopyrrolidin-1-yl]-2-oxoethyl]amino)-3-methyl-N-[trans-2-(3,4-di-fluorophenyl)cyclopropyl]butanamide [Tsai 2009b]; 3-([2-[(2S)-2-cyanopyrrolidin-1-yl]-2-oxoethyl]amino)-3-methyl-N-[trans-2-(3,4-di-methoxyphenyl)cyclopropyl]butanamide [Tsai 2009b]; 3-([2-[(2S)-2-cyanopyrrolidin-1-yl]-2-oxoethyl]amino)-3-methyl-N-[trans-2-(3,5-di-fluorophenyl)cyclopropyl]butanamide [Tsai 2009b]
Inhibitors (-) in Rattus norvegicus: 3-([2-[(2S)-2-cyanopyrrolidin-1-yl]-2-oxoethyl]amino)-3-methyl-N-[trans-2-(3-chlorophenyl)cyclopropyl]butanamide [Tsai 2009b]; 3-([2-[(2S)-2-cyanopyrrolidin-1-yl]-2-oxoethyl]amino)-3-methyl-N-[trans-2-(3-fluorophenyl)cyclopropyl]butanamide [Tsai 2009b]; 3-([2-[(2S)-2-cyanopyrrolidin-1-yl]-2-oxoethyl]amino)-3-methyl-N-[trans-2-(3-trifluoromethoxyphenyl)cyclopropyl]butanamide [Tsai 2009b]; 3-([2-[(2S)-2-cyanopyrrolidin-1-yl]-2-oxoethyl]amino)-3-methyl-N-[trans-2-(4-chlorophenyl)cyclopropyl]butanamide [Tsai 2009b]; 3-([2-[(2S)-2-cyanopyrrolidin-1-yl]-2-oxoethyl]amino)-3-methyl-N-[trans-2-(4-fluorophenyl)cyclopropyl]butanamide [Tsai 2009b]; 3-([2-[(2S)-2-cyanopyrrolidin-1-yl]-2-oxoethyl]amino)-3-methyl-N-[trans-2-phenylcyclopropyl]butanamide [Tsai 2009b]; 3-([2-[(2S,4S)-2-cyano-4-fluoropyrrolidin-1-yl]-2-oxoethyl]-amino)-3-methyl-N-[trans-2-(4-methyl-1,3-thiazol-5-yl)cyclopropyl]butanamide [Tsai 2009b]; 3-([2-[(2S,4S)-2-cyano-4-fluoropyrrolidin-1-yl]-2-oxoethyl]amino)-3-methyl-N-[(1R,2S)-2-(3-chlorophenyl)cyclopropyl]butanamide [Tsai 2009b]; 3-([2-[(2S,4S)-2-cyano-4-fluoropyrrolidin-1-yl]-2-oxoethyl]amino)-3-methyl-N-[(1S,2R)-2-(3-chlorophenyl)cyclopropyl]butanamide (15 nM DPP-IV inhibitor with high selectivity over DPP-II, DPP8 and FAP) [Tsai 2009b]; 3-([2-[(2S,4S)-2-cyano-4-fluoropyrrolidin-1-yl]-2-oxoethyl]amino)-3-methyl-N-[(1S,2R)-2-(3-ethoxyphenyl)cyclopropyl]butanamide [Tsai 2009b]; 3-([2-[(2S,4S)-2-cyano-4-fluoropyrrolidin-1-yl]-2-oxoethyl]amino)-3-methyl-N-[(1S,2R)-2-(3-fluorophenyl)cyclopropyl]butanamide [Tsai 2009b]; 3-([2-[(2S,4S)-2-cyano-4-fluoropyrrolidin-1-yl]-2-oxoethyl]amino)-3-methyl-N-[(1S,2R)-2-(3-methoxyphenyl)cyclopropyl]butanamide [Tsai 2009b]; 3-([2-[(2S,4S)-2-cyano-4-fluoropyrrolidin-1-yl]-2-oxoethyl]amino)-3-methyl-N-[(1S,2R)-2-(3-trifluoromethoxyphenyl)cyclopropyl]butanamide [Tsai 2009b]; 3-([2-[(2S,4S)-2-cyano-4-fluoropyrrolidin-1-yl]-2-oxoethyl]amino)-3-methyl-N-[(1S,2R)-2-(4-methoxyphenyl)cyclopropyl]butanamide [Tsai 2009b]; 3-([2-[(2S,4S)-2-cyano-4-fluoropyrrolidin-1-yl]-2-oxoethyl]amino)-3-methyl-N-[(1S,2R)-2-phenylcyclopropyl]butanamide [Tsai 2009b]; 3-([2-[(2S,4S)-2-cyano-4-fluoropyrrolidin-1-yl]-2-oxoethyl]amino)-3-methyl-N-[trans-2-(pyridin-3-yl)cyclopropyl]butanamide [Tsai 2009b]; sitagliptin (MK-0431) [Tsai 2009b]; vildagliptin (LAF237) [Tsai 2009b]; alogliptin (nanomolar inhibitor of DPP-4, i.e. 2-[[6-[(3R)-3-amino-1-piperidinyl]-3,4-dihydro-3-methyl-2,4-dioxo-1(2H)-pyrimidinyl]methyl]benzonitrile monobenzoate, exhibits 10000fold selectivity for DPP-4 over the closely related serine proteases DPP-2, DPP-8, DPP-9, fibroblast activation protein/seprase, prolyl endopeptidase, and tryptase, complete inhibition of DPP-4 24 h after treatment with 10 mg/kg alogliptin) [Lee 2008]
Inhibitors (-) in Rattus norvegicus: sitagliptin ((2R)-4-oxo-4-[3-(trifluoromethyl)-5,6-dihydro[1,2,4]triazolo[4,3-a]pyrazin-7(8H)-yl]-1-(2,4,5-trifluorophenyl)butan-2-amine) [Lee 2008]; vildagliptin (i.e. 1-[[(3-hydroxy-1-adamantyl)amino]acetyl]-2-cyano-(S)-pyrrolidine) [Lee 2008]; isoleucine thiazolidide [Forssmann 2008]; H-(S)-alaninyl-(R)-boro-proline [Connolly 2008]; H-(S)-Glu-(R)-boro-alanine [Connolly 2008]; H-(S)-glutaminyl-(R)-boro-alanine [Connolly 2008]; H-(S)-glutamyl-(R)-boro-proline [Connolly 2008]; H-(S)-valinyl-(R)-boro-alanine [Connolly 2008]; H-(S)-valinyl-(R)-boro-proline [Connolly 2008]; H-glycyl-(R)-boro-proline [Connolly 2008]; N-acetyl-(S)-valinyl-(R)-boro-proline [Connolly 2008]; BI 1356 (proposed trade name ONDERO, exhibits a prominent concentration-dependent plasma protein binding due to a saturable high affinity binding to the DPP-4 target in plasma) [Fuchs 2009]; alogliptin [Thomas 2008, Nordhoff 2009a]; BI 1356 (competitive inhibitor, i.e. (R)-8-(3-amino-piperidin-1-yl)-7-but-2-ynyl-3-methyl-1-(4-methyl-quinazolin-2-ylmethyl)-3,7-dihydro-purine-2,6-dione, proposed trade name Ondero, BI 1356 is more than 10000fold selective for DPP-4 than DPP-8, DPP-9, aminopeptidases N and P, prolyloligopeptidase, trypsin, plasmin, and thrombin and is 90-fold more selective than for fibroblast activation protein in vitro) [Thomas 2008]; N-([(2S)-1-[(3R)-3-amino-4-(2,4,5-trifluorophenyl)butanoyl]pyrrolidin-2-yl]methyl)cyclohexanesulfonamide [Nordhoff 2009a]; N-([(2S)-1-[(3R)-3-amino-4-(2-fluorophenyl)butanoyl]pyrrolidin-2-yl]methyl)-2-(methylsulfonyl)benzamide [Nordhoff 2009a]; N-([(2S)-1-[(3R)-3-amino-4-(2-fluorophenyl)butanoyl]pyrrolidin-2-yl]methyl)-2-fluorobenzamide [Nordhoff 2009a]; N-([(2S)-1-[(3R)-3-amino-4-(2-fluorophenyl)butanoyl]pyrrolidin-2-yl]methyl)-3-fluorobenzamide [Nordhoff 2009a]; N-([(2S)-1-[(3R)-3-amino-4-(2-fluorophenyl)butanoyl]pyrrolidin-2-yl]methyl)-4-(methylsulfonyl)benzamide [Nordhoff 2009a]; N-([(2S)-1-[(3R)-3-amino-4-(2-fluorophenyl)butanoyl]pyrrolidin-2-yl]methyl)-4-fluorobenzamide [Nordhoff 2009a]; N-([(2S)-1-[(3R)-3-amino-4-(2-fluorophenyl)butanoyl]pyrrolidin-2-yl]methyl)benzamide [Nordhoff 2009a]; N-([(2S)-1-[(3R)-3-amino-4-(2-fluorophenyl)butanoyl]pyrrolidin-2-yl]methyl)pyridine-2-carboxamide [Nordhoff 2009a]; N-([(2S)-1-[(3R)-3-amino-4-(2-fluorophenyl)butanoyl]pyrrolidin-2-yl]methyl)pyridine-3-carboxamide [Nordhoff 2009a]; N-([(2S)-1-[(3R)-3-amino-4-(2-fluorophenyl)butanoyl]pyrrolidin-2-yl]methyl)pyridine-4-carboxamide [Nordhoff 2009a]
Inhibitors (-) in Rattus norvegicus: N-([(2S)-1-[(3R)-3-amino-4-(3,4,6-trifluorocyclohexa-2,4-dien-1-yl)butanoyl]pyrrolidin-2-yl]methyl)cyclohexanecarboxamide [Nordhoff 2009a]; N-([(2S)-1-[(3R)-3-amino-4-(3-chlorophenyl)butanoyl]pyrrolidin-2-yl]methyl)-2-(methylsulfonyl)benzamide [Nordhoff 2009a]; N-([(2S)-1-[(3R)-3-amino-4-(3-chlorophenyl)butanoyl]pyrrolidin-2-yl]methyl)-3-(methylsulfonyl)benzamide [Nordhoff 2009a]; N-([(2S)-1-[(3R)-3-amino-4-(3-chlorophenyl)butanoyl]pyrrolidin-2-yl]methyl)benzamide [Nordhoff 2009a]; N-([(2S)-1-[(3R)-3-amino-4-(3-chlorophenyl)butanoyl]pyrrolidin-2-yl]methyl)cyclohexanecarboxamide [Nordhoff 2009a]; N-([(2S)-1-[(3R)-3-amino-4-(3-chlorophenyl)butanoyl]pyrrolidin-2-yl]methyl)cyclohexanesulfonamide [Nordhoff 2009a]; N-([(2S)-1-[(3R)-3-amino-4-(5-chlorocyclohexa-2,4-dien-1-yl)butanoyl]pyrrolidin-2-yl]methyl)benzenesulfonamide [Nordhoff 2009a]; N-([(2S)-1-[(3R)-3-amino-4-(6-fluorocyclohexa-2,4-dien-1-yl)butanoyl]pyrrolidin-2-yl]methyl)-2,5-dichlorobenzenesulfonamide [Nordhoff 2009a]; N-([(2S)-1-[(3R)-3-amino-4-(6-fluorocyclohexa-2,4-dien-1-yl)butanoyl]pyrrolidin-2-yl]methyl)-2-fluorobenzenesulfonamide [Nordhoff 2009a]; N-([(2S)-1-[(3R)-3-amino-4-(6-fluorocyclohexa-2,4-dien-1-yl)butanoyl]pyrrolidin-2-yl]methyl)-3-fluorobenzenesulfonamide [Nordhoff 2009a]; N-([(2S)-1-[(3R)-3-amino-4-(6-fluorocyclohexa-2,4-dien-1-yl)butanoyl]pyrrolidin-2-yl]methyl)-4-chlorobenzenesulfonamide [Nordhoff 2009a]; N-([(2S)-1-[(3R)-3-amino-4-(6-fluorocyclohexa-2,4-dien-1-yl)butanoyl]pyrrolidin-2-yl]methyl)-4-fluorobenzenesulfonamide [Nordhoff 2009a]; N-([(2S)-1-[(3R)-3-amino-4-(6-fluorocyclohexa-2,4-dien-1-yl)butanoyl]pyrrolidin-2-yl]methyl)benzenesulfonamide [Nordhoff 2009a]; (4R)-3-([1-[1-(2-phenoxyethyl)piperidin-4-yl]hydrazinyl]acetyl)-1,3-thiazolidine-4-carbonitrile [Gupta 2009b]; (4R)-3-([1-[1-(4-cyanobenzyl)piperidin-4-yl]hydrazinyl]acetyl)-1,3-thiazolidine-4-carbonitrile [Gupta 2009b]; (4R)-3-([1-[1-(4-fluorobenzyl)piperidin-4-yl]hydrazinyl]acetyl)-1,3-thiazolidine-4-carbonitrile [Gupta 2009b]; (4R)-3-([1-[1-(4-nitrobenzyl)piperidin-4-yl]hydrazinyl]acetyl)-1,3-thiazolidine-4-carbonitrile [Gupta 2009b]; (4R)-3-([1-[1-(methylsulfonyl)piperidin-4-yl]hydrazinyl]acetyl)-1,3-thiazolidine-4-carbonitrile [Gupta 2009b]; (4R)-3-([1-[1-(pyridin-3-ylmethyl)piperidin-4-yl]hydrazinyl]acetyl)-1,3-thiazolidine-4-carbonitrile [Gupta 2009b]; (4R)-3-([2-ethyl-1-[1-(methylsulfonyl)piperidin-4-yl]hydrazinyl]acetyl)-1,3-thiazolidine-4-carbonitrile [Gupta 2009b]; (4R)-3-[(1-[1-[(2'-cyanobiphenyl-4-yl)methyl]piperidin-4-yl]hydrazinyl)acetyl]-1,3-thiazolidine-4-carbonitrile [Gupta 2009b]
Inhibitors (-) in Rattus norvegicus: (4R)-3-[(1-[1-[(4-chlorophenyl)sulfonyl]piperidin-4-yl]hydrazinyl)acetyl]-1,3-thiazolidine-4-carbonitrile [Gupta 2009b]; (4R)-3-[(1-[1-[(4-methoxyphenyl)sulfonyl]piperidin-4-yl]hydrazinyl)acetyl]-1,3-thiazolidine-4-carbonitrile [Gupta 2009b]; (4R)-3-[(1-[1-[(4-methylphenyl)sulfonyl]piperidin-4-yl]hydrazinyl)acetyl]-1,3-thiazolidine-4-carbonitrile [Gupta 2009b]; (4R)-3-[[1-(1-benzylpiperidin-4-yl)hydrazinyl]acetyl]-1,3-thiazolidine-4-carbonitrile [Gupta 2009b]; (4R)-3-[[1-(1-[3-[2-(aminooxy)cyclopropyl]propyl]piperidin-4-yl)hydrazinyl]acetyl]-1,3-thiazolidine-4-carbonitrile [Gupta 2009b]; (4R)-3-[[1-(piperidin-4-yl)hydrazinyl]acetyl]-1,3-thiazolidine-4-carbonitrile [Gupta 2009b]; 2-[4-(1-[2-[(4R)-4-cyano-1,3-thiazolidin-3-yl]-2-oxoethyl]hydrazinyl)piperidin-1-yl]-N-(2-fluorobenzyl)acetamide [Gupta 2009b]; 2-[4-(1-[2-[(4R)-4-cyano-1,3-thiazolidin-3-yl]-2-oxoethyl]hydrazinyl)piperidin-1-yl]-N-(2-methoxyethyl)acetamide [Gupta 2009b]; 2-[4-(1-[2-[(4R)-4-cyano-1,3-thiazolidin-3-yl]-2-oxoethyl]hydrazinyl)piperidin-1-yl]-N-(4,5-dimethyl-1,3-thiazol-2-yl)acetamide [Gupta 2009b]; 2-[4-(1-[2-[(4R)-4-cyano-1,3-thiazolidin-3-yl]-2-oxoethyl]hydrazinyl)piperidin-1-yl]-N-(4-sulfamoylphenyl)acetamide [Gupta 2009b]; 2-[4-(1-[2-[(4R)-4-cyano-1,3-thiazolidin-3-yl]-2-oxoethyl]hydrazinyl)piperidin-1-yl]-N-(pyrimidin-2-yl)acetamide [Gupta 2009b]; 2-[4-(1-[2-[(4R)-4-cyano-1,3-thiazolidin-3-yl]-2-oxoethyl]hydrazinyl)piperidin-1-yl]-N-(tricyclo[3.3.1.13,7]dec-1-yl)acetamide [Gupta 2009b]; 2-[4-(1-[2-[(4R)-4-cyano-1,3-thiazolidin-3-yl]-2-oxoethyl]hydrazinyl)piperidin-1-yl]-N-cyclohexylacetamide [Gupta 2009b]; 2-[4-(1-[2-[(4R)-4-cyano-1,3-thiazolidin-3-yl]-2-oxoethyl]hydrazinyl)piperidin-1-yl]-N-cyclopropylacetamide [Gupta 2009b]; 2-[4-(1-[2-[(4R)-4-cyano-1,3-thiazolidin-3-yl]-2-oxoethyl]hydrazinyl)piperidin-1-yl]-N-[2-(thiophen-2-yl)ethyl]acetamide [Gupta 2009b]; 2-[4-(1-[2-[(4R)-4-cyano-1,3-thiazolidin-3-yl]-2-oxoethyl]hydrazinyl)piperidin-1-yl]-N-[3-(propan-2-yloxy)propyl]acetamide [Gupta 2009b]; 2-[4-(1-[2-[(4R)-4-cyano-1,3-thiazolidin-3-yl]-2-oxoethyl]hydrazinyl)piperidin-1-yl]-N-[4-(trifluoromethyl)phenyl]acetamide [Gupta 2009b]; 2-[4-(1-[2-[(4R)-4-cyano-1,3-thiazolidin-3-yl]-2-oxoethyl]hydrazinyl)piperidin-1-yl]acetamide [Gupta 2009b]; N-(1,3-benzothiazol-2-yl)-2-[4-(1-[2-[(4R)-4-cyano-1,3-thiazolidin-3-yl]-2-oxoethyl]hydrazinyl)piperidin-1-yl]acetamide [Gupta 2009b]; N-(2-chloropyridin-3-yl)-2-[4-(1-[2-[(4R)-4-cyano-1,3-thiazolidin-3-yl]-2-oxoethyl]hydrazinyl)piperidin-1-yl]acetamide [Gupta 2009b]

References:
[Edmondson 2008] Edmondson, S.D.; Wei, L.; Xu, J.; Shang, J.; Xu, S.; Pang, J.; Chaudhary, A.; Dean, D.C.; He, H.; Leiting, B.; Lyons, K.A.; Patel, R.A.; Patel, S.B.; Scapin, G.; Wu, J.K.; Beconi, M.G.; Thornberry, N.A.; Weber, A.E. Fluoroolefins as amide bond mimics in dipeptidyl peptidase IV inhibitors (2008), Bioorg. Med. Chem. Lett., 18, 2409-2413.
[Jackson 2008] Jackson, E.K.; Dubinion, J.H.; Mi, Z. Effects of dipeptidyl peptidase iv inhibition on arterial blood pressure (2008), Clin. Exp. Pharmacol. Physiol., 35, 29-34.
[Raun 2007] Raun, K.; von Voss, P.; Gotfredsen, C.F.; Golozoubova, V.; Rolin, B.; Knudsen, L.B. Liraglutide, a long-acting glucagon-like peptide-1 analog, reduces body weight and food intake in obese candy-fed rats, whereas a dipeptidyl peptidase-IV inhibitor, vildagliptin, does not (2007), Diabetes, 56, 8-15.
[McKennon 2007] McKennon, S.A.; Campbell, R.K. The physiology of incretin hormones and the basis for DPP-4 inhibitors (2007), Diabetes Educ., 33, 55-66.
[Augstein 2008] Augstein, P.; Berg, S.; Heinke, P.; Altmann, S.; Salzsieder, E.; Demuth, H.U.; Freyse, E.J. Efficacy of the dipeptidyl peptidase IV inhibitor isoleucine thiazolidide (P32/98) in fatty Zucker rats with incipient and manifest impaired glucose tolerance (2008), Diabetes Obes. Metab., 10, 850-861.
[Beconi 2007] Beconi, M.G.; Reed, J.R.; Teffera, Y.; Xia, Y.Q.; Kochansky, C.J.; Liu, D.Q.; Xu, S.; Elmore, C.S.; Ciccotto, S.; Hora, D.F.; Stearns, R.A.; Vincent, S.H. Disposition of the dipeptidyl peptidase 4 inhibitor sitagliptin in rats and dogs (2007), Drug Metab. Dispos., 35, 525-532.
[Madar 2006] Madar, D.J.; Kopecka, H.; Pireh, D.; Yong, H.; Pei, Z.; Li, X.; Wiedeman, P.E.; Djuric, S.W.; Von Geldern, T.W.; Fickes, M.G.; Bhagavatula, L.; McDermott, T.; Wittenberger, S.; Richards, S.J.; Longenecker, K.L.; Stewart, K.D.; Lubben, T.H.; Ballaron, S.J.; Stashko, M.A.; Long, M.A.; Wells, H.; Zinker, B.A. Discovery of (2-(4-((2-(2S,5R)-2-cyano-5-ethynyl-1-pyrrolidinyl)-2-oxoethyl)amino)-4-methyl-1-piperidinyl)-4-pyridinecarboxylic acid (ABT-279): a very potent, selective, effective, and well-tolerated inhibitor of dipeptidyl peptidase-IV, useful for the treatment of diabetes (2006), J. Med. Chem., 49, 6416-6420.
[Feng 2007] Feng, J.; Zhang, Z.; Wallace, M.B.; Stafford, J.A.; Kaldor, S.W.; Kassel, D.B.; Navre, M.; Shi, L.; Skene, R.J.; Asakawa, T.; Takeuchi, K.; Xu, R.; Webb, D.R.; Gwaltney, S.L. Discovery of alogliptin: a potent, selective, bioavailable, and efficacious inhibitor of dipeptidyl peptidase IV (2007), J. Med. Chem., 50, 2297-2300.
[Eckhardt 2007] Eckhardt, M.; Langkopf, E.; Mark, M.; Tadayyon, M.; Thomas, L.; Nar, H.; Pfrengle, W.; Guth, B.; Lotz, R.; Sieger, P.; Fuchs, H.; Himmelsbach, F. 8-(3-(R)-aminopiperidin-1-yl)-7-but-2-ynyl-3-methyl-1-(4-methyl-quinazolin-2-ylmethyl)-3,7-dihydropurine-2,6-dione (BI 1356), a highly potent, selective, long-acting, and orally bioavailable DPP-4 inhibitor for the treatment of type 2 diabetes (2007), J. Med. Chem., 50, 6450-6453.
[Kim 2008a] Kim, D.; Kowalchick, J.E.; Brockunier, L.L.; Parmee, E.R.; Eiermann, G.J.; Fisher, M.H.; He, H.; Leiting, B.; Lyons, K.; Scapin, G.; Patel, S.B.; Petrov, A.; Pryor, K.D.; Roy, R.S.; Wu, J.K.; Zhang, X.; Wyvratt, M.J.; Zhang, B.B.; Zhu, L.; Thornberry, N.A.; Weber, A.E. Discovery of potent and selective dipeptidyl peptidase IV inhibitors derived from beta-aminoamides bearing subsituted triazolopiperazines (2008), J. Med. Chem., 51, 589-602.
[Yamazaki 2007] Yamazaki, K.; Yasuda, N.; Inoue, T.; Yamamoto, E.; Sugaya, Y.; Nagakura, T.; Shinoda, M.; Clark, R.; Saeki, T.; Tanaka, I. Effects of the combination of a dipeptidyl peptidase IV inhibitor and an insulin secretagogue on glucose and insulin levels in mice and rats (2007), J. Pharmacol. Exp. Ther., 320, 738-746.
[Matsuyama-Yokono 2008] Matsuyama-Yokono, A.; Tahara, A.; Nakano, R.; Someya, Y.; Nagase, I.; Hayakawa, M.; Shibasaki, M. ASP8497 is a novel selective and competitive dipeptidyl peptidase-IV inhibitor with antihyperglycemic activity (2008), Biochem. Pharmacol., 76, 98-107.
[Jost 2009] Jost, M.M.; Lamerz, J.; Tammen, H.; Menzel, C.; De Meester, I.; Lambeir, A.M.; Augustyns, K.; Scharpe, S.; Zucht, H.D.; Rose, H.; Juergens, M.; Schulz-Knappe, P.; Budde, P. In vivo profiling of DPP4 inhibitors reveals alterations in collagen metabolism and accumulation of an amyloid peptide in rat plasma (2009), Biochem. Pharmacol., 77, 228-237.
[Eckhardt 2008] Eckhardt, M.; Hauel, N.; Himmelsbach, F.; Langkopf, E.; Nar, H.; Mark, M.; Tadayyon, M.; Thomas, L.; Guth, B.; Lotz, R. 3,5-Dihydro-imidazo[4,5-d]pyridazin-4-ones: a class of potent DPP-4 inhibitors (2008), Bioorg. Med. Chem. Lett., 18, 3158-3162.
[Tsai 2009a] Tsai, T.Y.; Hsu, T.; Chen, C.T.; Cheng, J.H.; Chiou, M.C.; Huang, C.H.; Tseng, Y.J.; Yeh, T.K.; Huang, C.Y.; Yeh, K.C.; Huang, Y.W.; Wu, S.H.; Wang, M.H.; Chen, X.; Chao, Y.S.; Jiaang, W.T. Rational design and synthesis of potent and long-lasting glutamic acid-based dipeptidyl peptidase IV inhibitors (2009), Bioorg. Med. Chem. Lett., 19, 1908-1912.
[Tsai 2009b] Tsai, T.Y.; Hsu, T.; Chen, C.T.; Cheng, J.H.; Yeh, T.K.; Chen, X.; Huang, C.Y.; Chang, C.N.; Yeh, K.C.; Hsieh, S.H.; Chien, C.H.; Chang, Y.W.; Huang, C.H.; Huang, Y.W.; Huang, C.L.; Wu, S.H.; Wang, M.H.; Lu, C.T.; Chao, Y.S.; Jiaang, W.T. Novel trans-2-aryl-cyclopropylamine analogues as potent and selective dipeptidyl peptidase IV inhibitors (2009), Bioorg. Med. Chem., 17, 2388-2399.
[Lee 2008] Lee, B.; Shi, L.; Kassel, D.B.; Asakawa, T.; Takeuchi, K.; Christopher, R.J. Pharmacokinetic, pharmacodynamic, and efficacy profiles of alogliptin, a novel inhibitor of dipeptidyl peptidase-4, in rats, dogs, and monkeys (2008), Eur. J. Pharmacol., 589, 306-314.
[Forssmann 2008] Forssmann, U.; Stoetzer, C.; Stephan, M.; Kruschinski, C.; Skripuletz, T.; Schade, J.; Schmiedl, A.; Pabst, R.; Wagner, L.; Hoffmann, T.; Kehlen, A.; Escher, S.E.; Forssmann, W.G.; Elsner, J.; von Hoersten, S. Inhibition of CD26/dipeptidyl peptidase IV enhances CCL11/eotaxin-mediated recruitment of eosinophils in vivo (2008), J. Immunol., 181, 1120-1127.
[Connolly 2008] Connolly, B.A.; Sanford, D.G.; Chiluwal, A.K.; Healey, S.E.; Peters, D.E.; Dimare, M.T.; Wu, W.; Liu, Y.; Maw, H.; Zhou, Y.; Li, Y.; Jin, Z.; Sudmeier, J.L.; Lai, J.H.; Bachovchin, W.W. Dipeptide boronic acid inhibitors of dipeptidyl peptidase IV: determinants of potency and in vivo efficacy and safety (2008), J. Med. Chem., 51, 6005-6013.
[Fuchs 2009] Fuchs, H.; Tillement, J.P.; Urien, S.; Greischel, A.; Roth, W. Concentration-dependent plasma protein binding of the novel dipeptidyl peptidase 4 inhibitor BI 1356 due to saturable binding to its target in plasma of mice, rats and humans (2009), J. Pharm. Pharmacol., 61, 55-62.
[Thomas 2008] Thomas, L.; Eckhardt, M.; Langkopf, E.; Tadayyon, M.; Himmelsbach, F.; Mark, M. (R)-8-(3-amino-piperidin-1-yl)-7-but-2-ynyl-3-methyl-1-(4-methyl-quinazolin-2-ylmethyl)-3,7-dihydro-purine-2,6-dione (BI 1356), a novel xanthine-based dipeptidyl peptidase 4 inhibitor, has a superior potency and longer duration of action compared with oth (2008), J. Pharmacol. Exp. Ther., 325, 175-182.
[Nordhoff 2009a] Nordhoff, S.; Cerezo-Galvez, S.; Deppe, H.; Hill, O.; Lopez-Canet, M.; Rummey, C.; Thiemann, M.; Matassa, V.G.; Edwards, P.J.; Feurer, A. Discovery of beta-homophenylalanine based pyrrolidin-2-ylmethyl amides and sulfonamides as highly potent and selective inhibitors of dipeptidyl peptidase IV (2009), Bioorg. Med. Chem. Lett., 19, 4201-4203.
[Gupta 2009b] Gupta, R.C.; Chhipa, L.; Mandhare, A.B.; Zambad, S.P.; Chauthaiwale, V.; Nadkarni, S.S.; Dutt, C. Novel N-substituted 4-hydrazino piperidine derivative as a dipeptidyl peptidase IV inhibitor (2009), Bioorg. Med. Chem. Lett., 19, 5021-5025.